A hypothetical model for the dual roles of insulin signaling in human brain
Cross-species microarray analysis with the OSCAR system suggests an INSR->Pax6->NQO1 neuro-protective pathway in aging and Alzheimer's disease. Yue Lu, et al. Nucleic Acids Res. 2007 Jul;35(Web Server issue):W105-W114. PMC1933158, F6

Candidate Homo sapiens genes, from OCR of the figure and alias matching: IDE, MYC, PAX6, NEUROG2
Candidate Mus musculus genes, from OCR of the figure and alias matching: Ide, Myc, Pax6, Neurog2
